Identification of enzymes associated with the sulfuric acid biosynthesis pathway
Multiomics analysis of the giant triton snail salivary gland, a crown-of-thorns starfish predator. U. Bose, et al. Sci Rep. 2017;7:6000. PMC5519703, F6

Identification of enzymes associated with the sulfuric acid biosynthesis pathway. (A) Pathway for biosynthesis of sulfuric acid. Those enzymes identified within the anterior lobe of the Charonia tritonis salivary gland are shown as (i), (ii) and (iii). (B) Schematics showing enzymes (i), (ii) and (iii) including characteristic domains. Biosynthetic enzymes derived from C. tritonis are listed in Supplementary Data .
